FGD1
Organism: Homo sapiens
Identifier: P98174
Protein name: FYVE, RhoGEF and PH domain-containing protein 1

Regulation collected from pathway and interaction resources:
- Signalling regulators without a cited paper, each activates FGD1: GNG12 [KEGG, Wang]
- E2F4 (Transcription factor E2F4) regulates transcription of FGD1 [HTRIdb; PMID 17531812]

Intercellular roles and location: extracellular, intracellular